MNXR168369: molybdopterin-synthase adenylyltransferase

Reaction: [molybdopterin-synthase sulfur-carrier protein]-C-terminal Gly-Gly-AMP (MNXM1090432) + diphosphate (MNXM11) = [molybdopterin-synthase sulfur-carrier protein]-C-terminal Gly-Gly (MNXM1090440) + ATP (MNXM3)
Not balanced or not checked.
Compounds:
- [molybdopterin-synthase sulfur-carrier protein]-C-terminal Gly-Gly-AMP (MNXM1090432; rheaG:12159)
- diphosphate (MNXM11; chebi:33019), HO7P2, charge -3, SMILES [H]OP(=O)([O-])OP(=O)([O-])[O-]
- [molybdopterin-synthase sulfur-carrier protein]-C-terminal Gly-Gly (MNXM1090440; rheaG:12202)
- ATP (MNXM3; chebi:30616), C10H12N5O13P3, charge -4, SMILES NC1=NC=NC2=C1N=CN2[C@@H]1O[C@H](COP(=O)([O-])OP(=O)([O-])OP(=O)([O-])[O-])[C@@H](O)[C@H]1O
EC numbers: 2.7.7.80 (molybdopterin-synthase adenylyltransferase)

The same reaction in each source database:
- Rhea 43616: [molybdopterin-synthase sulfur-carrier protein]-C-terminal Gly-Gly + ATP + H(+) = [molybdopterin-synthase sulfur-carrier protein]-C-terminal Gly-Gly-AMP + diphosphate
